Candidate Homo sapiens genes, from OCR of the figure and alias matching: PKM, AHR, FGF21
Candidate Mus musculus genes, from OCR of the figure and alias matching: Pkm, Ahr, Fgf21

Caption: Aryl hydrocarbon receptor-mediated hepatotoxicity is a cumulative response to the overall burden of multiple disrupted pathways rather than a single adverse effect. Metabolic reprogramming redirects the pentose phosphate pathway and serine biosynthesis toward NADPH production in support of antioxidant defense, creating a tug-of-war between toxic responses and defensive mechanisms. Red represents factors or adverse effects which promote toxicity, while green represents defensive mechanisms.
Paper: Beyond the Aryl Hydrocarbon Receptor: Pathway Interactions in the Hepatotoxicity of 2,3,7,8-Tetrachlorodibenzo-p-dioxin and Related Compounds. Kelly A. Fader, et al. Curr Opin Toxicol. 2017 Feb;2:36-41. PMC5609723, F2
Pathway figure: Aryl hydrocarbon receptor-mediated hepatotoxicity is a cumulative response to the overall burden of multiple disrupted pathways rather than a single adverse effect
